Organism: Homo sapiens
Category: Drug Action

## Compounds and other labels in the diagram
Trazodone

Pathway: Trazodone Drug Metabolism Action Pathway (PW144769)